A glycan

[Properties]
* Mass: 1114
* Composition: (Gal)3 (GlcNAc)3

The glycan described above: (Gal)3 (GlcNAc)3
KEGG glycan G06239

[Cross-references]
* CCSD
* GlyTouCan: G91197EY
* JCGGDB: JCGG-STR012292
